BRAFV600E Negatively Regulates the AKT Pathway in Melanoma Cell Lines
BRAFV600E Negatively Regulates the AKT Pathway in Melanoma Cell Lines. Brenden Chen, et al. PLoS One. 2012;7(8):e42598. PMC3411810, Figure 6

(A) In cells with “wild-type” AKT signaling, the presence of BRAFV600E exerts a negative impact through mTORC2 on AKT phosphorylation and pathway activation. Suppression of AKT activity leads to a de-repression of AKT substrates PRAS40, FOXO and GSK3β due to the reduction of AKT-mediated phosphorylation. (B) In cells where AKT signaling is aberrantly activated (by PTEN loss, PI3K activation, or RTK amplification), the negative impact of BRAFV600E is countered by a dominant input upstream of AKT. Consequently, activated AKT phosphorylates substrates PRAS40, FOXO and GSK3β and suppresses their activity.

Possible Homo sapiens genes, matched automatically to the figure's text: PTEN, PDK1, GSK3B
